Ortholog: centrosomal protein CEP41
KEGG ortholog K16455
Symbol: CEP41, TSGA14

## Diseases
* Joubert syndrome and related disorders (H00530)

## Functional classification
* KEGG Orthology (KO) > Brite Hierarchies > Protein families: genetic information processing > Chromosome and associated proteins
* KEGG Orthology (KO) > Brite Hierarchies > Protein families: signaling and cellular processes > Cilium and associated proteins
* Chromosome and associated proteins > Eukaryotic type > Centrosome formation proteins > Centriole proteins
* Cilium and associated proteins > Primary cilia and associated proteins > Other primary cilia associated proteins

## Genes in model organisms
* Homo sapiens (human): CEP41
* Mus musculus (house mouse): Cep41
* Rattus norvegicus (rat): Cep41
* Danio rerio (zebrafish): cep41

## References
* Lee JE et al. CEP41 is mutated in Joubert syndrome and is required for tubulin glutamylation at the cilium. Nat Genet 44:193-9 (2012) doi:10.1038/ng.1078
